RHOB: pathway-derived functional interactions
Reactome functional interaction network. Organism: Homo sapiens.

- RHOB acts on [catalysis] LIMK1, MYH10, MYH11, MYH14, MYH9, MYL12B, MYL6, MYL9.
- RHOB acts on and is inhibited (-) by [catalysis, inhibition] PPP1CB, PPP1R12A, PPP1R12B.
- RHOB is acted on by [activation, catalysis] GNA13.
- RHOB is acted on by [catalysis] ABR, AKAP13, ARHGAP1, ARHGAP26, ARHGAP5, ARHGEF1, ARHGEF10, ARHGEF10L, ARHGEF11, ARHGEF12, ARHGEF16, ARHGEF17, ARHGEF18, ARHGEF19, ARHGEF2, ARHGEF25, ARHGEF26, ARHGEF28, ARHGEF3, ARHGEF4, ARHGEF5, ARHGEF6, ARHGEF7, ARHGEF9, DLC1, ECT2, ERBB2, FGD1, FGD2, FGD3, FGD4, ITSN1, KALRN, MCF2, MCF2L, MYO9B, NET1, NGEF, OBSCN, PLEKHG2, PLEKHG5, PLXNB1, PREX1, RASGRF2, RND1, SEMA4D, SOS1, SOS2, STARD13, TIAM1, TIAM2, TRIO, VAV1, VAV2, VAV3.
- RHOB is acted on by [expression control] JUND, NR3C1, RAD21.
- RHOB is functionally linked, without direction, to [same complex, shared input] ARHGDIG, DAAM1, DIAPH1, DIAPH3, DLG4, KIF14, PDPK1, PKN1, PKN2, PKN3, PRC1, RHPN2, RTKN.
- RHOB is inhibited by (-) [inhibition, same complex, shared input] CIT, ROCK1, ROCK2.
- RHOB is inhibited by (-) [inhibition] CDKN1B.